UMP biosynthesis via de novo pathway in Streptomyces coelicolor (strain ATCC BAA-471 / A3(2) / M145)

Class: Pyrimidine metabolism

Sub-pathway: (S)-dihydroorotate from bicarbonate
Step 1 of 3: Carbamoyl phosphate synthase small chain, gene carA (SCO1484), UniProt Q9KXR5, EC 6.3.5.5
  hydrogencarbonate + L-glutamine + 2 ATP + H2O = carbamoyl phosphate + L-glutamate + 2 ADP + phosphate + 2 H(+) [RHEA:18633]
  L-glutamine + H2O = L-glutamate + NH4(+) [RHEA:15889]
  Evidence for the pathway: by sequence model
Step 1 of 3: Carbamoyl phosphate synthase large chain, gene carB (SCO1483), UniProt Q9KXR6, EC 6.3.4.16, 6.3.5.5
  hydrogencarbonate + L-glutamine + 2 ATP + H2O = carbamoyl phosphate + L-glutamate + 2 ADP + phosphate + 2 H(+) [RHEA:18633]
  hydrogencarbonate + NH4(+) + 2 ATP = carbamoyl phosphate + 2 ADP + phosphate + 2 H(+) [RHEA:18029]
  Cofactors: Mg(2+), Mn(2+)
  Evidence for the pathway: by sequence model
Step 2 of 3: Aspartate carbamoyltransferase catalytic subunit, gene pyrB (SCO1487), UniProt Q9KXR2, EC 2.1.3.2
  carbamoyl phosphate + L-aspartate = N-carbamoyl-L-aspartate + phosphate + H(+) [RHEA:20013]
  Evidence for the pathway: by sequence model
Step 3 of 3: Dihydroorotase, gene pyrC (SCO1486), UniProt Q9KXR3, EC 3.5.2.3
  (S)-dihydroorotate + H2O = N-carbamoyl-L-aspartate + H(+) [RHEA:24296]
  Cofactors: Zn(2+)
  Evidence for the pathway: by sequence model

Sub-pathway: orotate from (S)-dihydroorotate (quinone route)
Step 1 of 1: Dihydroorotate dehydrogenase (quinone), gene pyrD (SCO1482), UniProt Q9KXR7, EC 1.3.5.2
  (S)-dihydroorotate + a quinone = orotate + a quinol [RHEA:30187]
  Cofactors: FMN
  Location: Cell membrane; Peripheral membrane protein
  Evidence for the pathway: by sequence model

Sub-pathway: UMP from orotate
Step 1 of 2: Orotate phosphoribosyltransferase, gene pyrE (SCO3650), UniProt Q9X8R7, EC 2.4.2.10
  orotidine 5'-phosphate + diphosphate = orotate + 5-phospho-alpha-D-ribose 1-diphosphate [RHEA:10380]
  Cofactors: Mg(2+)
  Function: Catalyzes the transfer of a ribosyl phosphate group from 5-phosphoribose 1-diphosphate to orotate, leading to the formation of orotidine monophosphate (OMP).
  Evidence for the pathway: by sequence model
Step 2 of 2: Orotidine 5'-phosphate decarboxylase, gene pyrF (SCO1481), UniProt Q9KXR8, EC 4.1.1.23
  orotidine 5'-phosphate + H(+) = UMP + CO2 [RHEA:11596]
